Regulation of EMT at different molecular levels: upregulation of the WNT pathway, PI3K/AKT pathway, and RAS/RAF/MEK/ERK/MAPK pathway and downregulation of the TGFB/Smad pathway lead to the activation of EMT through downregulation of E-cadherin
Mechanisms of Metastasis in Colorectal Cancer and Metastatic Organotropism: Hematogenous versus Peritoneal Spread. E. Pretzsch, et al. J Oncol. 2019;2019:7407190. PMC6770301, F2

Regulation of EMT at different molecular levels: upregulation of the WNT pathway, PI3K/AKT pathway, and RAS/RAF/MEK/ERK/MAPK pathway and downregulation of the TGF-β/Smad pathway lead to the activation of EMT through downregulation of E-cadherin. E-cadherin repressors can be divided into direct and indirect repressors. EMT can also be regulated on a posttranscriptional and posttranslational level by miRNAs exerting activating and inhibiting functions. As part of tumor cell-tumor microenvironment interactions EMT can also be triggered by a variety of cytokines.

Text mining of the figure suggests these Homo sapiens genes: CDH1, APC, GSK3B, CTNNB1, SOX2, TCF4, FOXC2, NANOG, SMAD4, STAT3, NDRG1, MAPK1, IL1B, SNAI3
Text mining of the figure suggests these Mus musculus genes: Cdh1, Apc, Gsk3b, Ctnnb1, Sox2, Tcf4, Foxc2, Nanog, Smad4, ras, Stat3, Ndrg1, Mapk1, Mir218, Snai3
